# [poly-N-acetyl-D-glucosaminyl-(1->4)-(N-acetyl-D-muramoylpentapeptide)]-diphosphoundecaprenol:[N-acetyl-D-glucosaminyl-(1->4)-N-acetyl-D-muramoylpentapeptide]-diphosphoundecaprenol polysaccharidetransferase
KEGG reaction R06178

Equation
Undecaprenyl-diphospho-N-acetylmuramoyl-(N-acetylglucosamine)-L-alanyl-gamma-D-glutamyl-L-lysyl-D-alanyl-D-alanine + [GlcNAc-(1->4)-Mur2Ac(oyl-L-Ala-g-D-Glu-L-Lys-D-Ala-D-Ala)]n-diphosphoundecaprenol <=> di-trans,poly-cis-Undecaprenyl diphosphate + [GlcNAc-(1->4)-Mur2Ac(oyl-L-Ala-g-D-Glu-L-Lys-D-Ala-D-Ala)]n-diphosphoundecaprenol

Compounds
- di-trans,poly-cis-Undecaprenyl diphosphate (C04574, C55H92O7P2)
- Undecaprenyl-diphospho-N-acetylmuramoyl-(N-acetylglucosamine)-L-alanyl-gamma-D-glutamyl-L-lysyl-D-alanyl-D-alanine (C05893, C94H156N8O26P2)
- [GlcNAc-(1->4)-Mur2Ac(oyl-L-Ala-g-D-Glu-L-Lys-D-Ala-D-Ala)]n-diphosphoundecaprenol (C11826, C94H156N8O26P2(C39H64N8O19)n-1)

Substrate-product pairs
- di-trans,poly-cis-Undecaprenyl diphosphate / [GlcNAc-(1->4)-Mur2Ac(oyl-L-Ala-g-D-Glu-L-Lys-D-Ala-D-Ala)]n-diphosphoundecaprenol (RC00005)
- Undecaprenyl-diphospho-N-acetylmuramoyl-(N-acetylglucosamine)-L-alanyl-gamma-D-glutamyl-L-lysyl-D-alanyl-D-alanine / [GlcNAc-(1->4)-Mur2Ac(oyl-L-Ala-g-D-Glu-L-Lys-D-Ala-D-Ala)]n-diphosphoundecaprenol (RC00049)

Enzymes
- peptidoglycan glycosyltransferase (EC 2.4.99.28)

Comment
- Same as: R06179

Cross-references
- RHEA: 23711
